Automatic matches of the figure's words to Homo sapiens gene names (unchecked): MMP9, AGER, MAPK3, MMP2, MAPK1

Caption: AGEs increase RAGE expression and stimulate the downstream pathway of ERK phosphorylation. This has the effect of up-regulating MMP2 and MMP9 expression and enhancing cell migration, which manifests as malignancy.
Paper: Cell Migration Is Regulated by AGE-RAGE Interaction in Human Oral Cancer Cells In Vitro . Shun-Yao Ko, et al. PLoS One. 2014;9(10):e110542. PMC4199749, Figure 6
Pathway figure: Cell Migration Is Regulated by AGE-RAGE Interaction in Human Oral Cancer Cells In Vitro
